Pathway figure: CAFs modulate proliferation, metabolism, angiogenesis, immune microenvironment and chemotherapy resistance of tumors
Paper: The research advances of crosstalk between cancer-associated fibroblasts and tumor cells using co-culture organoids. Minghui Wang, et al. Cell Death Dis. 2026 Dec;17(1). PMC13004995, F3
Automatic matches of the figure's words to Homo sapiens gene names (unchecked): IGFBP3, YAP1, GATA1, IGF1R, HGF, IGF2, CPT1A, CCL19, TGFA, EGFR, NRG1, CD4, FGF2, PDGFC, VEGFA, MCAM, IL34, CCL8, SRC, STAT3, XRCC4
Automatic matches of the figure's words to Mus musculus gene names (unchecked): Igfbp3, Yap1, ras, Gata1, Igf1r, Hgf, Igf2, Cpt1a, Ccl19, Tgfa, Egfr, Nrg1, Cd4, Il1, Fgf2, Pdgfc, Vegfa, Mcam, Il34, Ccl8, Src, Stat3, Xrcc4

Caption: A CAF-released cytokines, such as IGF2 and HGF, combine with their receptors and active Hippo-YAP1, RAS and Wnt/β-catenin signaling pathways, driving tumor proliferation. EVs secreted by CAFs are rich in miR-876-3p, enhancing survival and proliferation. B Overexpressed CPT1A in CAFs downregulates secretion of adiponectin, shifting metabolism from glycolysis to FAO in CAFs and sparing glucose for cancer cells. C CAFs secrete chemokine, leading to an immunosuppressive state when binding their receptors. CAFs secrete VEGF-A and PDGF-C, promoting angiogenesis. D CAF-secreted TGF-α activates EGFR/Src/STAT3 survival pathway to inhibit chemotherapy-induced apoptosis by downregulating p53/caspase-3. CAFs facilitate antiandrogen resistance in prostate cancer via NRG1/HER3 axis
